MNXR96213: Band membrane protein-methyltransferase

Reaction: S-adenosyl-L-homocysteine (MNXM1102167) + Band membrane protein (methylated, universal, erythrocyte -> 2.1,3,4.1) (MNXM148098) = S-adenosyl-L-methionine (MNXM1363767) + Band membrane protein (universal, erythrocyte -> 2.1,3,4.1) (MNXM148099)
Not balanced or not checked.
Compounds:
- S-adenosyl-L-homocysteine (MNXM1102167; chebi:57856), C14H20N6O5S, charge 0, SMILES NC1=NC=NC2=C1N=CN2[C@@H]1O[C@H](CSCC[C@H]([NH3+])C(=O)[O-])[C@@H](O)[C@H]1O
- Band membrane protein (methylated, universal, erythrocyte -> 2.1,3,4.1) (MNXM148098; biggM:bandmt)
- S-adenosyl-L-methionine (MNXM1363767; chebi:59789), C15H23N6O5S, charge 1, SMILES C[S+](CC[C@H]([NH3+])C(=O)[O-])C[C@H]1O[C@@H](N2C=NC3=C2N=CN=C3N)[C@H](O)[C@@H]1O
- Band membrane protein (universal, erythrocyte -> 2.1,3,4.1) (MNXM148099; biggM:band)

The same reaction in each source database:
- BiGG BANDMT (Band membrane protein-methyltransferase): S-Adenosyl-L-homocysteine + H+ + Band membrane protein (methylated, universal, erythrocyte -> 2.1,3,4.1) = S-Adenosyl-L-methionine + Band membrane protein (universal, erythrocyte -> 2.1,3,4.1)
